VTA1P1 (Homo sapiens): relations recorded in Comparative Toxicogenomics Database

VTA1P1 is affected by S-(1,2-dichlorovinyl)-L-cysteine [PMID 35811015]; lipopolysaccharide [PMID 35811015].